ModelSEED biochemistry: reactions without an EC number (Primary Database) (part 36 of 108)

21104 reactions.

(2Z,4E)-2-hydroxyhexa-2,4-dienedioate <=> 4-Oxalocrotonate
  unnamed reaction, rxn45602; dG'0 -3.9 +/- 0.2 kcal/mol (eQuilibrator); MetaCyc RXN-12354
NADPH + O2 + H+ + 2-[2-(3,4-dihydroxyphenyl)ethenyl]-6-hydroxy-pyran-4-one => H2O + NADP + (E)-6-(3,4-dihydroxystyryl)-3,4-dihydroxy-2H-pyran-2-one
  unnamed reaction, rxn45603; MetaCyc RXN-19085
3,6-anhydro-alpha-L-galactopyranose <=> 3,6-anhydrogalactofuranose
  unnamed reaction, rxn45604; MetaCyc RXN-15999
2 ATP + Glycine + L-Cysteine + 3-hydroxyquinaldyl-ACP <=> 2 PPi + 2 AMP + H+ + HQA-D-Cys-Gly-NRPS
  unnamed reaction, rxn45607; MetaCyc RXN-17172
O2 + GSH + 6-Methylthiohexanaldoxime + Reduced flavin <=> 2 H2O + H+ + Flavin + 6-methylthiohexylhydroximoyl-glutathione
  unnamed reaction, rxn45608; MetaCyc RXN-18164
Glycerone-phosphate + 3-Oxoacyl-[acyl-carrier protein] <=> ACP + CPD-19941
  unnamed reaction, rxn45609; MetaCyc RXN-18648; not balanced as written (MI:C:12/H:23/N:2/O:7/P:1|CI:-2)
3-phosphoadenylylsulfate + p-Cresol <=> Adenosine 3-5-bisphosphate + H+ + 4-methylphenyl sulfate
  unnamed reaction, rxn45610; MetaCyc RXN-15588
O2 + Chromium (VI) + 2 NADH-P-OR-NOP <=> 2 H+ + O2- + Chromium (III) + 2 NAD-P-OR-NOP
  unnamed reaction, rxn45611; MetaCyc RXN0-3381
CPD-10364 + D-Galactosyl-12-diacyl-glycerols <=> 1,2-Diacyl-sn-glycerol + Tetragalactosyldiacylglycerol
  unnamed reaction, rxn45612; MetaCyc RXN-16635
NADPH + O2 + H+ + Glucoerucin => H2O + NADP + Glucoraphanin
  unnamed reaction, rxn45613; MetaCyc RXNQT-4334
ACP + linoleyl-AMP <=> AMP + H+ + CPD-17732
  unnamed reaction, rxn45619; MetaCyc RXN-16499; not balanced as written (MI:C:3/H:4/N:1/O:1/R:1|CI:2)
O2 + 2 H+ + 2 Reduced-ferredoxins + 1-Linoleoyl-L-Phosphatidate <=> 2 H2O + 2 Oxidized-ferredoxins + 1-gamma-Linolenoyl-L-Phosphatidate
  unnamed reaction, rxn45620; MetaCyc RXN-16069
S-Adenosyl-L-methionine + Vaccenoyl-Lipid <=> S-Adenosyl-homocysteine + H+ + E-11-methyl-12-octadec-12-enoate-lipid
  unnamed reaction, rxn45622; MetaCyc RXN-16880
UDP-glucose + 13-O-beta-sophorosyl-steviol <=> UDP + 13-[(2-O-.beta.-D-Glucopyranosyl-.alpha.-D-glucopyranosyl)oxy]kaur-16-en-18-oic acid .beta.-D-glucopyranosyl ester
  steviolbioside 19-O-UDP glucosyltransferase, rxn45624; MetaCyc RXN-13514
O2 + 2 H+ + Pentalen-13-ol + 2 Reduced-ferredoxins <=> 2 H2O + Pentalen-13-al + 2 Oxidized-ferredoxins
  PtlI, rxn45625; MetaCyc RXN-12650
UDP-glucose + Phenols <=> UDP + H+ + Aryl-beta-D-Glucosides
  unnamed reaction, rxn45627; MetaCyc PHENOL-BETA-GLUCOSYLTRANSFERASE-RXN
S-Adenosyl-L-methionine + (3R,4S,9R,11R)-29-(4-hydroxyphenyl)-4-methylnonacosane-3,9,11-triol <=> S-Adenosyl-homocysteine + H+ + (3R,4S,9R,11R)-29-(4-hydroxyphenyl)-3-methoxy-4-methylnonacosane-9,11-diol
  unnamed reaction, rxn45628; MetaCyc RXN-17306
UDP-glucose + (14alpha)-13-hydroxykaur-16-en-18-oic-acid <=> UDP + 19-O-beta-glucopyranosyl-steviol
  steviol 19-O-UDP glucosyltransferase, rxn45629; MetaCyc RXN-13520
O2 + H+ + NADH-P-OR-NOP + dimeric rubrofusarin <=> H2O + NAD-P-OR-NOP + dimeric rubrofusarin-9-hydroxyrubrofusarin
  unnamed reaction, rxn45630; MetaCyc RXN-16928
H+ + Nitroglycerin + NADH-P-OR-NOP <=> Nitrite + 1,2,3-propanetriol 1,2-dinitrate + NAD-P-OR-NOP
  unnamed reaction, rxn45631; MetaCyc R203-RXN
1-O-coumaroyl-beta-D-glucose + cyanidin 3-O-(6-O-beta-D-glucosyl-2-O-beta-D-xylosyl-beta-D-galactoside) <=> D-Glucose + H+ + cyanidin O-O-[6-O-(6-O-4-hydroxycinnamoyl-beta-D-glucosyl)-2-O-beta-D-xylosyl-beta-D-galactoside]
  unnamed reaction, rxn45635; MetaCyc RXN-13962
NADPH + O2 + H+ + 2-methyl-2-butanol => H2O + NADP + 3-methyl-1,3-butanediol
  unnamed reaction, rxn45637; MetaCyc RXN-17667
ATP + L-Tryptophan + H+ => PPi + (L-tryptophanyl)adenylate
  unnamed reaction, rxn45639; MetaCyc RXN-19475; Rhea 61792, 61793, 61794, 61795
ATP + Hexanoate + ACP <=> PPi + AMP + H+ + Hexanoyl-ACP
  unnamed reaction, rxn45640; MetaCyc RXN-16468; not balanced as written (CI:1)
Donor-H2 + formyl hopane <=> Acceptor + 32,33,34,35-bacteriohopanetetrol
  bacteriohopanetetrol synthase, rxn45641; MetaCyc RXN-13531; not balanced as written (CPDFORMERROR)
H2O + (2E,9Z)-hexadecenoyl-CoA <=> (S)-3-hydroxy-(9Z)-hexadecenoyl-CoA
  unnamed reaction, rxn45642; dG'0 -0.6 +/- 0.4 kcal/mol (eQuilibrator); MetaCyc RXN-17789
H2O + Starch <=> D-Glucose + Maltose + Maltodextrins
  alpha-amylase, rxn45644; MetaCyc RXN-12190; not balanced as written (CPDFORMERROR)
O2 + H+ + 2 Reduced-ferredoxins + (25R)-26-oxocholesterol <=> H2O + 2 Oxidized-ferredoxins + (25R)-26-carboxycholesterol
  unnamed reaction, rxn45645; MetaCyc RXN-17658
7 NADPH + 15 H+ + 3 Malonyl-CoA => 4 H2O + 7 NADP + 8 CoA + 8 CO2 + Protomycinolide IV
  unnamed reaction, rxn45646; MetaCyc RXN-15055; not balanced as written (MI:C:125/H:175/N:35/O:95/P:15/S:5|CI:-25)
Oleate + A-LIPID-HYDROPEROXIDE <=> Alcohol + cis-9,10-Epoxystearic acid
  unnamed reaction, rxn45647; MetaCyc RXN-9804
H2O + 8-oxo-GDP => Phosphate + 8-oxo-GMP
  unnamed reaction, rxn45648; MetaCyc RXN-14002; Rhea 62356, 62357, 62358, 62359
(3S,6Z,9Z,12Z,15Z,18Z)-3-hydroxytetracosa-6,9,12,15,18-pentaenoyl-CoA <=> H2O + (2E,6Z,9Z,12Z,15Z,18Z)-Tetracosahexa-2,6,9,12,15,18-enoyl-CoA
  unnamed reaction, rxn45649; dG'0 0.6 +/- 0.4 kcal/mol (eQuilibrator); MetaCyc RXN-17114; Rhea 39139, 39140, 39141, 39142
2 H+ + NADH-P-OR-NOP + CPD-18195 <=> 2 H2O + ACP + NAD-P-OR-NOP + 3-acetonyl-1,6,8-trihydroxy-2-naphthaldehyde
  unnamed reaction, rxn45650; MetaCyc RXN-16856; not balanced as written (CI:-1)
cis-octadec-9-enoyl-coa + 2-mono-C18:1 <=> CoA + 1,2-diolein
  2-monoacylglycerol acyltransferase, rxn45651; dG'0 -1.3 +/- 0.6 kcal/mol (eQuilibrator); MetaCyc RXN-15090
UDP-L-rhamnose + kaempferol 3-O-beta-D-glucosyl-(1->2)-glucoside => UDP + kaempferol 3-O-rhamnosyl(1->2)glucoside-7-O-rhamnoside
  kaempferol 3-O-sophoroside 7-O-rhamnosyltransferase, rxn45652; MetaCyc RXN-14009
N-hydroxyhistamine + DHB-thiazolinyl-PCP <=> ACP + anguibactin
  unnamed reaction, rxn45653; MetaCyc RXN-19497; not balanced as written (MI:C:-3/H:-3/N:-1/O:-1/R:-1|CI:-1)
L-Serine + PigH-3-oxo-3-1H-pyrrol-2-yl-propanoate <=> H2O + CO2 + ACP + 4-hydroxy-2,2'-bipyrrole-5-methanol
  unnamed reaction, rxn45655; MetaCyc RXN-15784; not balanced as written (MI:C:-3/H:-4/N:-1/O:-1/R:-1|CI:-2)
O2 + 2 H+ + 1-(9Z-octadecenoyl)-2-(7Z,10Z-hexadecadienoyl)-3-O-beta-D-galactosyl-sn-glycerol + 2 Reduced-ferredoxins <=> 2 H2O + 1-(9Z,12Z-octadecadienoyl)-2-(7Z,10Z-hexadecadienoyl)-3-O-beta-D-galactosyl-sn-glycerol + 2 Oxidized-ferredoxins
  unnamed reaction, rxn45657; MetaCyc RXN-8298
H2O2 + 2 Phenolic-Donors <=> 2 H2O + 2 Phenoxyl-rad-of-phenolic-donors
  unnamed reaction, rxn45658; MetaCyc PEROXID-RXN; Rhea 56136, 56137, 56138, 56139
Acetyl-CoA + 6-amino-4H-[1,2]dithiolo[4,3-b]pyrrol-5-one => CoA + 6-acetamido-1,2-dithiolo[4,3-b]pyrrol-5(4H)-one
  unnamed reaction, rxn45659; MetaCyc RXN-16663
Dopamine quinone + Donor-H2 <=> H+ + 5,6-Indolinediol + Acceptor
  unnamed reaction, rxn45660; MetaCyc RXN-8624; not balanced as written (CPDFORMERROR)
H2O + ahygroscopin-B <=> 7-deazaadenosine-7-carboxamide
  unnamed reaction, rxn45662; MetaCyc RXN-12159
3-hydroxy-2-oxopropyl 7-methyl-3-oxooctanoate => H2O + 4-(hydroxymethyl)-3-(5-methylhexanoyl)-5H-furan-2-one
  unnamed reaction, rxn45665; MetaCyc RXN-18644
Acetyl-CoA + ardeemin <=> CoA + 5-N-acetylardeemin
  ardeemin acetyltransferase, rxn45666; MetaCyc RXN-15765
NAD + 3-[(3aS,4S,5R,7aS)-5-hydroxy-7a-methyl-1-oxo-octahydro-1H-indene-4-carboxyl-CoA <=> NADH + H+ + (5R,7aS)-5-hydroxy-7a-methyl-1-oxo-3,5,6,7-tetrahydro-2H-indene-4-carboxyl-CoA
  unnamed reaction, rxn45668; MetaCyc RXN-19796; Rhea 66352, 66353, 66354, 66355
UDP-glucose + Podophyllotoxin <=> UDP + H+ + podophyllotoxin 7-glucopyranoside
  podophyllotoxin glucosyltransferase, rxn45669; dG'0 -1.4 +/- 0.6 kcal/mol (eQuilibrator); MetaCyc RXN-15491
NADPH + O2 + H+ + 7,10-diketo-pre-bikaverin => H2O + NADP + 6-hydroxy-7,10-diketo-pre-bikaverin
  unnamed reaction, rxn45670; MetaCyc RXN-16885
O2 + 2 H+ + 2 Flaviolin + 2 Reduced-ferredoxins <=> 2 H2O + 3,8'-Biflaviolin + 2 Oxidized-ferredoxins
  unnamed reaction, rxn45671; MetaCyc RXN-9933
Acetyl-CoA + 1,3-Propanediamine <=> CoA + H+ + N-(3-aminopropyl)acetamide
  unnamed reaction, rxn45674; dG'0 -5.0 +/- 0.6 kcal/mol (eQuilibrator); MetaCyc RXN-19536
GDP-2-acetamido-2-deoxy-beta-mannuronate + 2,3-diacetamido-2,3-dideoxy-beta-D-uronateglucosyl-(1->3)-N-acetyl-alpha-D-glucosaminyl-(C55 omega-saturated dolichyl phosphate) <=> GDP + H+ + 2-acetamido-2-deoxy-beta-uronatemannosyl-(beta1->4)-2,3-diacetamido-2,3-dideoxy-beta-D-uronateglucosyl-(1->3)-N-acetyl-alpha-D-glucosaminyl-(C55 omega-saturated dolichyl phosphate)
  unnamed reaction, rxn45675; dG'0 -2.1 +/- 0.6 kcal/mol (eQuilibrator); MetaCyc RXN-16571
H2O + H+ + Carbamate => NH3 + H2CO3
  unnamed reaction, rxn45677; dG'0 -4.3 +/- 0.1 kcal/mol (openTECR); MetaCyc RXN-19659; Rhea 57716, 57717, 57718, 57719
O2 + 5-cis, 7-trans-tetradecadienoyl-CoA => H2O2 + 2-trans, 5-cis, 7-trans-tetradecatrienoyl-CoA
  unnamed reaction, rxn45678; MetaCyc RXN-14796
4-Coumaroyl-CoA + isorhamnetin 3-O-glucoside <=> CoA + isorhamnetin 3-O-(4"-O-p-coumaroyl)-glucoside
  isorhamnetin 3-O-glucoside 4"-O-coumaryltransferase, rxn45679; dG'0 0.2 +/- 0.6 kcal/mol (eQuilibrator); MetaCyc RXN-13977
O2 + Reduced flavin + 3-[(2E,4E)-4,6-dimethyl-2,4-octadienoyl]-4-hydroxy-5-(4-hydroxyphenyl)-2(1H)-pyridinone <=> H2O + H+ + Flavin + 3-[(2E,4E)-4,6-dimethylocta-2,4-dienoyl]-1,4-dihydroxy-5-(4-hydroxyphenyl)pyridin-2(1H)-one
  unnamed reaction, rxn45680; MetaCyc RXN-15887
O2 + Donor-H2 + 3,3',4'-trihydroxy-4-keto-beta,beta-carotene <=> H2O + Acceptor + 3,4,3',4'-tetrahydroxy-4-keto-beta,beta-carotene
  unnamed reaction, rxn45681; MetaCyc RXN-18968; not balanced as written (CPDFORMERROR)
GDP-D-glycero-alpha-D-manno-heptose => H2O + GDP-4-oxo,6-deoxy-D-lyxo-heptose
  GDP-manno-heptose 4,6-dehydratase, rxn45682; dG'0 -12.7 +/- 0.5 kcal/mol (eQuilibrator); MetaCyc RXN-16160
Phthiodiolones + 2 Tetramethylated-mycocerosyl-MAS <=> 2 ACP + CPD-18651
  unnamed reaction, rxn45683; MetaCyc RXN-17260; not balanced as written (MI:C:-6/H:-8/N:-2/O:-2/R:-2|CI:-4)
(E)-4-Hydroxyphenylacetaldehyde-oxime <=> (Z)-4-Hydroxyphenylacetaldehyde-oxime
  unnamed reaction, rxn45684; dG'0 0.0 +/- 0.0 kcal/mol (eQuilibrator); MetaCyc RXN-18144; Rhea 50724, 50725, 50726, 50727
NH3 + carboxyphosphate => Phosphate + H+ + Carbamate
  unnamed reaction, rxn45686; MetaCyc RXN-16910, RXN-22736; Rhea 46748, 46749, 46750, 46751
NADPH + O2 + H+ + Matairesinol => H2O + NADP + (-)-thujaplicatin
  matairesinol hydroxylase, rxn45687; MetaCyc RXN-16340
O2 + L-Valine + Reduced flavin <=> H2O + 2 H+ + Flavin + N-hydroxy-L-valine
  CYP79D2, rxn45689; MetaCyc RXN-5063
keto-L-sorbose <=> L-Sorbose
  unnamed reaction, rxn45690; MetaCyc RXN-14811
CPD-18866 <=> H2O + 3-vinyl-bacteriochlorophyllide-d
  unnamed reaction, rxn45691; MetaCyc RXN-17450
L-Cysteine + Sulfur-Carrier-Proteins-ThiI <=> L-Alanine + C15812
  cysteine:[ThiI sulfur-carrier protein]-L-cysteine sulfurtransferase desulfurase, rxn45692; MetaCyc RXN-9787; not balanced as written (MI:C:1/N:1/O:1|CI:-1)
H2O + Sulfo-Aldehydes => H+ + Sulfite + (2Z,4E)-2-hydroxyhexa-2,4-dienedioate
  unnamed reaction, rxn45693; MetaCyc 3SC23OSPON-RXN
H2O + (2Z,4Z)-2-hydroxy-6-oxonona-2,4-dienoic acid => H+ + Butyrate + (2Z)-2-hydroxypenta-2,4-dienoate
  unnamed reaction, rxn45696; MetaCyc RXN-13157
(4S,5E,7Z,10Z,13Z,15E,17S,19Z)-4-hydroperoxy-17-hydroxydocosa-5,7,10,13,15,19-hexaenoate => H2O + 4(5)-epoxy-17S-hydroxy-docosahexaenoate
  unnamed reaction, rxn45697; MetaCyc RXN66-513
UDP-glucose + Tylosin <=> UDP + H+ + 2'-[O-(beta-D-glucopyranosyl)]-tylosin
  tylosin 2'-glucosyltransferase, rxn45698; dG'0 -1.5 +/- 0.6 kcal/mol (eQuilibrator); MetaCyc RXN-15073
UDP-glucose + monodeglucosyl des-acyl avenacin A <=> UDP + H+ + des-acyl avenacin A
  unnamed reaction, rxn45699; MetaCyc RXN-15391
Donor-H2 + [1-(2-amino-7-methyl-4-oxo-7,8-dihydro-3H-pteridin-6-yl)]ethyl-4-(beta-D-ribofuranosyl)aminobenzene 5'-phosphate <=> Acceptor + 7,8-H2pterin-6-ylmethyl-l-(4-aminophenyl)-1-deoxy-D-ribitol 5'-phosphate
  unnamed reaction, rxn45700; MetaCyc RXN-10010; not balanced as written (CPDFORMERROR)
UDP-glucose + 2-hydroxynaringenin => UDP + H+ + C-glucosyl-2-hydroxyflavanone
  unnamed reaction, rxn45701; MetaCyc RXN-18782
ATP + C15812 + 5-carbo-me-ami-me-ur-34-tRNALeu + Donor-H2 <=> PPi + AMP + H+ + Acceptor + L-Cysteine-Desulfurases + tRNA-containing-5-CarbMeAminome-2-ThioU
  unnamed reaction, rxn45702; MetaCyc RXN-18706; not balanced as written (CPDFORMERROR)
NH3 + H+ + 3,4-Bis(7-chloroindol-3-yl)pyrrole-2,5-dicarboxylate => 3,4-bis(7-chloro-1H-indol-3-yl)-2,5-diiminohexanedioate
  unnamed reaction, rxn45703; MetaCyc RXN-18336; Rhea 51032, 51033, 51034, 51035
2 CDP-ribitol + 4-O-(D-ribitylphospho)-di[(2R)-1-glycerophospho]-N-acetyl-beta-D-mannosaminyl-(1->4)-N-acetyl-alpha-D-glucosaminyl-diphospho-ditrans,octacis-undecaprenol <=> 2 CMP + 2 H+ + CPD-19303
  unnamed reaction, rxn45704; MetaCyc RXN-18008; not balanced as written (MI:C:-5/H:-11/O:-8/P:-1/R:1|CI:1)
Protein-L-lysine + S-ubiquitinyl-HECT-E3-UCP-L-cysteine <=> H+ + L-Cysteine-Desulfurases + PROTEIN-N-UBIQUITYL-LYSINE
  unnamed reaction, rxn45705; MetaCyc RXN-15560
Adenosylcobinamide-GDP + 4-methylphenyl 5-phospho-alpha-D-ribofuranoside <=> H+ + GMP + 4-methylphenyl adenosylcobamide 5'-phosphate
  unnamed reaction, rxn45708; MetaCyc RXN-19297
ATP + Oleate <=> ADP + oleoyl phosphate
  unnamed reaction, rxn45709; dG'0 5.7 +/- 0.4 kcal/mol (eQuilibrator); MetaCyc RXN-19813
4-methyl-4-sulfanylpentan-2-ol-[Cys] conjugate <=> Dehydroalanine + 4-methyl-4-sulfanylpentan-2-ol
  unnamed reaction, rxn45710; MetaCyc RXN-19555
2 O2 + 2 Reduced flavin + dihydro-O-methylsterigmatocystin <=> H2O + CO2 + 2 H+ + Methanol + 2 Flavin + Aflatoxin B2
  unnamed reaction, rxn45711; MetaCyc RXN-9502
H2O + L-Ala-g-D-Glu-L-Lys-D-Ala-D-Ala) <=> D-Alanine + L-Ala-gamma-D-glu-L-Lys-D-Ala
  unnamed reaction, rxn45713; dG'0 -2.1 +/- 0.7 kcal/mol (eQuilibrator); MetaCyc RXN-19253
O2 + Glucobrassicin + Reduced flavin <=> H2O + H+ + Flavin + 1-hydroxyglucobrassicin
  unnamed reaction, rxn45715; MetaCyc RXN-18166
2-Hydroxybutyrate + ETR-Quinones <=> 2-Oxobutyrate + ETR-Quinols
  unnamed reaction, rxn45716; MetaCyc RXN0-7227
2 H+ + 3-Prime-Phosphate-Terminated-RNAs + RNA-3-prime-P-cyclase-L-lysine-guanylate <=> Protein-Histidines + RNA-with-3-prime-pp-5-prime-G-cap
  unnamed reaction, rxn45717; MetaCyc RXN-17933
1-Phosphatidyl-2-O-D-Ala-Glycerol + CPD-19337 <=> L-1-PHOSPHATIDYL-GLYCEROL + CPD-19330
  unnamed reaction, rxn45718; MetaCyc RXN-18050; not balanced as written (MI:C:3/H:6/N:1/O:1|CI:1)
3 H2O + 3 Acceptor + DsrC-persulfides <=> H+ + 3 Donor-H2 + DsrC-L-cysteine-S-sulfate
  unnamed reaction, rxn45719; MetaCyc RXN-16445; not balanced as written (CPDFORMERROR)
UDP-glucose + 2-acetamido-4-amino-2,4,6-trideoxy-alpha-D-galactosyl-diphospho-ditrans,octacis-undecaprenol <=> UDP + H+ + Glc-AATGal-PP-undecaprenol
  unnamed reaction, rxn45720; dG'0 -1.5 +/- 0.6 kcal/mol (eQuilibrator); MetaCyc RXN-18042
H+ + 4-nitro-6-oxohepta-2,4-dienedioate <=> Nitrite + 2-oxo-3-(5-oxofuran-2-ylidene)propanoate
  unnamed reaction, rxn45721; MetaCyc RXN-14254
ATP + (2S,4S)-4-amino-2-hydroxy-2-methylpentanedioic acid + CPD-18282 <=> PPi + AMP + H+ + ACP + 3-[(2R)-3,5-dioxo-4-[(2E.4S,6S,8E,10E,12E)-4,6,12-trimethyltetradeca-2,8,10,12-tetraenoyl]pyrrolidin-2-yl]-2-hydroxy-2-methylpropanoate
  unnamed reaction, rxn45722; MetaCyc RXN-16960; not balanced as written (MI:C:-3/H:-5/N:-1/O:-1/R:-1|CI:-3)
NAD + GSNHOH <=> NADH + H+ + GSNO
  unnamed reaction, rxn45723; MetaCyc RXN-17884
H2O + 3-hydroxy-4-methyl-D-kynurenine => L-Alanine + H+ + 3-Hydroxy-4-methylanthranilate
  unnamed reaction, rxn45725; dG'0 -13.9 +/- 0.6 kcal/mol (eQuilibrator); MetaCyc RXN-17069
Teasterone + Acceptor <=> 3-Dehydroteasterone + Donor-H2
  unnamed reaction, rxn45726; MetaCyc RXN-717; not balanced as written (CPDFORMERROR)
Geranylgeranyl diphosphate <=> PPi + phomopsene
  unnamed reaction, rxn45728; MetaCyc RXN-17085; Rhea 64856, 64857, 64858, 64859
O2 + H+ + NADH-P-OR-NOP + 20-dihydro-chaetoglobosin A <=> 2 H2O + NAD-P-OR-NOP + chaetoglobosin A
  20-dihydro-chaetoglobosin A oxidase, rxn45729; MetaCyc RXN-16187
Red-FADH2-Flavoproteins + FeS-Proteins-Oxidized <=> 2 H+ + FeS-Proteins-Reduced + Ox-FAD-Flavoproteins
  unnamed reaction, rxn45730; MetaCyc FAD-OX-RXN; not balanced as written (CPDFORMERROR)
H2O + ginsenoside Rc => D-Glucose + ginsenoside C-Mc1
  unnamed reaction, rxn45731; dG'0 -3.2 +/- 0.4 kcal/mol (eQuilibrator); MetaCyc RXN-14610
NAD + (11Z)-(S)-3-hydroxyhexadec-11-enoyl-CoA <=> NADH + H+ + (11Z)-3-oxo-hexadecenoyl-CoA
  unnamed reaction, rxn45732; dG'0 6.4 +/- 0.3 kcal/mol (eQuilibrator); MetaCyc RXN-16559
12,13-epoxy-trichothec-9-en-4beta-ol + 2,4,6 octatrienedioyl-CoA <=> CoA + harzianum A
  trichodermin acyltransferase, rxn45733; MetaCyc RXN-17071
3 O2 + 5 H+ + 24-dehydrolophenol + 6 FERROCYTOCHROME-B5 <=> 4 H2O + 4alpha-carboxy-5alpha-cholesta-7,24-dien-3beta-ol + 6 FERRICYTOCHROME-B5
  unnamed reaction, rxn45734; MetaCyc RXN-19722, RXN-21836
D-Glucose + Cyanidin 3-O-glucoside => H2O + cyanidin-3,5-diglucoside
  cyanidine 3,5-diglucoside beta-glucosidase, rxn45735; dG'0 -13.6 +/- 0.4 kcal/mol (eQuilibrator); MetaCyc RXN-14436
NAD-P-OR-NOP + UDP-N-acetyl-beta-L-rhamnosamine <=> H+ + NADH-P-OR-NOP + UDP-2-acetamido-2,6-dideoxy-beta-L-lyxo-4-hexulose
  unnamed reaction, rxn45736; MetaCyc RXN-14763
O2 + 2-Oxoglutarate + Gibberellin A5 => CO2 + Succinate + Gibberellin
  unnamed reaction, rxn45738; MetaCyc RXN-14318
Donor-H2 + 3,8,9-trihydroxy-urolithin <=> H2O + Acceptor + 3,9-dihydroxy-urolithin
  unnamed reaction, rxn45739; MetaCyc RXN-19216; not balanced as written (CPDFORMERROR)
ATP + L-Alanine + H+ => PPi + (L-alanyl)adenylate
  unnamed reaction, rxn45740; MetaCyc RXN-17190; Rhea 61804, 61805, 61806, 61807
S-Adenosyl-L-methionine + tRNAPhe-Containing-4-demethylwyosine-37 <=> S-Adenosyl-homocysteine + H+ + tRNAPhe-Containing-wyosine-37
  unnamed reaction, rxn45742; MetaCyc RXN-14529
2 S-Adenosyl-L-methionine + H+ + Reduced-ferredoxins + Sulfurated-Sulfur-Acceptors + NifB-with-K-cluster <=> S-Adenosyl-homocysteine + L-Methionine + 5'-Deoxyadenosine + Oxidized-ferredoxins + Unsulfurated-Sulfur-Acceptors + NifB-with-L-cluster
  unnamed reaction, rxn45743; MetaCyc RXN-17025; not balanced as written (CI:3)
16 Oxidized-ferredoxins + 2,3-Bis-(O-phytanyl)-sn-glycerol 1-phosphate <=> 16 H+ + 2,3-Bis-O-(geranylgeranyl)glycerol 1-phosphate + 16 Reduced-ferredoxins
  unnamed reaction, rxn45744; MetaCyc RXN-14399
UDP-glucose + Quercetin 7-O-glucoside => UDP + quercetin 3,7-O-diglucoside
  quercetin-3-O-glucosyltransferase, rxn45745; MetaCyc RXN-13767
S-Adenosyl-L-methionine + 7'-O-demethylcephaeline <=> S-Adenosyl-homocysteine + H+ + Cephaeline
  unnamed reaction, rxn45747; MetaCyc RXN-13795
(Z)-methyl(oxido)(1-phenylpropan-2-ylidene)azanium => Phenylacetone
  unnamed reaction, rxn45748; MetaCyc RXN-19395; not balanced as written (MI:C:-1/H:-3/N:-1)
O2 + Obtusifoliol + Reduced flavin <=> H2O + H+ + Flavin + 30-hydroxyobtusifoliol
  unnamed reaction, rxn45749; MetaCyc RXN-19831
NADP + Ursodiol <=> NADPH + H+ + 3alpha-hydroxy-7-oxo-5beta-cholan-24-oate
  unnamed reaction, rxn45750; dG'0 2.2 +/- 0.4 kcal/mol (eQuilibrator); MetaCyc RXN-16034; Rhea 47540, 47541, 47542, 47543
13(S)-HPOT => H2O + (9Z,11E)-12-[(1'Z,3'Z)-hexadienyloxy]-9,11-dodecadienoate
  unnamed reaction, rxn45751; MetaCyc RXN-19663
H2O + C32-carboxyphthiodiolenone-PpsAE <=> H+ + ACP + (4E,9R,11R)-9,11-dihydroxy-2,4-dimethyl-3-oxotriacont-4-enoate
  unnamed reaction, rxn45753; MetaCyc RXN-17267; not balanced as written (MI:C:-3/H:-4/N:-1/O:-1/R:-1|CI:-2)
S-Adenosyl-L-methionine + benzenecarbothioc acid => S-Adenosyl-homocysteine + (S)-methyl thiobenzoate
  unnamed reaction, rxn45754; MetaCyc RXN-13725
O2 + H+ + Cl- + FADH2 + PltL-Cl-pyrrole-2-carboxylate <=> 2 H2O + FAD + PltL-Cl2-pyrrole-2-carboxylate
  unnamed reaction, rxn45756; MetaCyc RXN-19082
Fatty-Acids + FakB <=> Fatty-Acid-FAKB
  unnamed reaction, rxn45758; MetaCyc RXN-19808; not balanced as written (CPDFORMERROR)
O2 + 2 H+ + Palmitoyl-CoA + 2 FERROCYTOCHROME-B5 <=> 2 H2O + 2 FERRICYTOCHROME-B5 + (14E)-hexadec-14-enoyl-CoA
  unnamed reaction, rxn45759; MetaCyc RXN-16230
GDP-mannose + Man-16-Man8GlcNAc2-proteins <=> GDP + H+ + Man10GlcNAc2-proteins
  unnamed reaction, rxn45760; MetaCyc RXN-18915
LACT + Alpha-D-Galactosides <=> Alcohols + alpha-D-Galp-(1->4)-beta-D-Galp-(1->4)-D-Glcp
  unnamed reaction, rxn45761; MetaCyc RXN-17829
H2O + Hydrophobic-amino-acid-esters <=> 2 Non-polar-amino-acids
  unnamed reaction, rxn45762; MetaCyc 3.4.21.111-RXN; not balanced as written (CPDFORMERROR)
O2 + 2 H+ + Lathosterol + 2 FERROCYTOCHROME-B5 <=> 2 H2O + Provitamin D3 + 2 FERRICYTOCHROME-B5
  unnamed reaction, rxn45763; MetaCyc 1.14.21.6-RXN
3-OH-2-oxindole-3-acetate + Donor-H2 <=> Acetate + Dioxindole + Acceptor
  unnamed reaction, rxn45764; MetaCyc RXN-3942; not balanced as written (CPDFORMERROR)
O2 + H+ + plectaniaxanthin + NADH-P-OR-NOP <=> H2O + Myxol + NAD-P-OR-NOP
  unnamed reaction, rxn45765; MetaCyc RXN-10646
2 H2O2 + H+ + 2 Cl- + Sulochrin => 4 H2O + dihydrogeodin
  sulochrin chloroperoxidase, rxn45766; MetaCyc RXN-13552
H2O + Haloacetates <=> 2 H+ + Glycolate + Halide
  unnamed reaction, rxn45767; MetaCyc HALOACETATE-DEHALOGENASE-RXN; not balanced as written (CI:1)
4-Coumaroyl-CoA + quercetin 3-O-(6"-O-p-coumaroyl)-glucoside <=> CoA + quercetin 3-O-(3',6"-O-di-p-coumaroyl)-glucoside
  unnamed reaction, rxn45768; dG'0 0.2 +/- 0.6 kcal/mol (eQuilibrator); MetaCyc RXN-13987
UDP-glucose + Phloretin => UDP + H+ + 3'-C-glucosylphloretin
  unnamed reaction, rxn45769; dG'0 -14.1 +/- 0.7 kcal/mol (eQuilibrator); MetaCyc RXN-18724
O2 + H+ + NADH-P-OR-NOP + 3-chloro-4-(3-chloro-2-nitrosophenyl)-1H-pyrrole <=> H2O + Pyrrolnitrin + NAD-P-OR-NOP
  unnamed reaction, rxn45770; MetaCyc RXN-15034
H2O + O-Acetyl-ADP-ribose => Acetate + H+ + ADPribose
  unnamed reaction, rxn45772; dG'0 -8.8 +/- 0.6 kcal/mol (eQuilibrator); MetaCyc RXN0-7013; Rhea 57060, 57061, 57062, 57063
O2 + 2 H+ + Alachlor + 2 Reduced-ferredoxins <=> H2O + 2 Oxidized-ferredoxins + methyl formate + 2-chloro-N-(2,6-diethylphenyl)acetamide
  unnamed reaction, rxn45774; MetaCyc RXN-17548
O2 + 2 H+ + 4beta-Hydroxymethyl-4alpha-methyl-5alpha-cholest-7-en-3beta-ol + 2 FERROCYTOCHROME-B5 <=> 2 H2O + 3beta-Hydroxy-4beta-methyl-5alpha-cholest-7-ene-4alpha-carbaldehyde + 2 FERRICYTOCHROME-B5
  methylsterol monooxygenase, rxn45775; MetaCyc RXN-6271
NADPH + O2 + H+ + 20-hydroxy-prefusarin => H2O + NADP + 20-hydroxy-13-14 epoxy-prefusarin
  unnamed reaction, rxn45776; MetaCyc RXN-16741
O2 + 2-Oxoglutarate + L-Methionine => CO2 + Succinate + L-Methionine S-oxide
  unnamed reaction, rxn45777; MetaCyc RXN-13638
CPD-17927 <=> H+ + Bactoprenyl diphosphate + GlcNAc-1,6-anhydro-MurNAc-(L-alanyl-gamma-D-glutamyl-meso-2,6-diaminopimeloyl-D-alanyl-D-alanine) pentapeptide
  unnamed reaction, rxn45778; MetaCyc RXN-16685
Acetate + indol + Acceptor <=> Indoleacetate + Donor-H2
  unnamed reaction, rxn45779; MetaCyc RXN-1408; not balanced as written (CPDFORMERROR)
H2O + Djenkolate <=> NH3 + Pyruvate + S-(mercaptomethyl)-L-cysteine
  unnamed reaction, rxn45781; dG'0 -0.1 +/- 0.7 kcal/mol (eQuilibrator); MetaCyc RXN-18212
H2O + O2 + 3-Sulfocatechol => 2 H+ + Sulfite + (2Z,4E)-2-hydroxyhexa-2,4-dienedioate
  2,3-dihydroxybenzenesulfonate 2,3-dioxygenase, rxn45782; MetaCyc RXN-13704
NAD-P-OR-NOP + oryzalexin D <=> H+ + NADH-P-OR-NOP + oryzalexin B
  unnamed reaction, rxn45783; MetaCyc RXN-15466
ACP + (hexadecanoyl)adenylate <=> AMP + H+
  unnamed reaction, rxn45784; MetaCyc RXN-18540; not balanced as written (MI:C:-27/H:-52/N:-2/O:-8/P:-1/R:-1/S:-1|CI:2)
Delta6-Protoilludene => 1,4,5-trihydroxy-delta2,3-protoilludene
  unnamed reaction, rxn45785; MetaCyc RXN-18830; not balanced as written (MI:O:3)
H+ + Malonyl-CoA + anthraniloyl-PqsD <=> CO2 + L-Cysteine-Desulfurases + (2-aminobenzoyl)acetyl-CoA
  unnamed reaction, rxn45786; MetaCyc RXN-17702
Maltose + Maltohexaose <=> D-Glucose + Celloheptaose
  unnamed reaction, rxn45787; dG'0 -0.0 +/- 0.6 kcal/mol (eQuilibrator); MetaCyc MALTODEG-RXN
omega-carboxymenaquinone-4 => D-glucuronosyl-(4E)-4-methyl-6-(3-methyl-1,4-dioxonaphthalen-2-yl)hex-4-enoate
  unnamed reaction, rxn45788; MetaCyc RXN-19680; not balanced as written (MI:C:-13/H:-20)
a nascent peptidoglycan with (L-alanyl-gamma-D-glutamyl-meso-2,6-diaminopimelate) tripeptide <=> H+ + Bactoprenyl diphosphate + GlcNAc-1,6-anhydro-MurNAc- (L-alanyl-gamma-D-glutamyl-meso-2,6-diaminopimelate) tripeptide
  unnamed reaction, rxn45789; MetaCyc RXN-16688
H2O + Sophorosyloxy-FAs-O-6-Acet <=> Acetate + H+ + Sophorosyloxy-Fatty-Acids
  unnamed reaction, rxn45790; MetaCyc RXN-13890; not balanced as written (CPDFORMERROR)
H2O + 2 ATP + 2 Phenylpyruvate => CO2 + 2 PPi + 2 AMP + (-)-4-benzyl-5-hydroxy-3-phenyl-2(5H)-furanone
  unnamed reaction, rxn45791; MetaCyc RXN-15813
UDP-glucose + (+)-sesaminol => UDP + H+ + (+)-sesaminol 2-O-beta-D-glucoside
  sesaminol 2-O-glucosyltransferase, rxn45792; dG'0 -18.4 +/- 0.5 kcal/mol (eQuilibrator); MetaCyc RXN-13818
O2 + Ferulaldehyde + Reduced flavin <=> H2O + H+ + 5-Hydroxyconiferaldehyde + Flavin
  unnamed reaction, rxn45793; MetaCyc RXN-1142
8-O-methylfusarubin alcohol => 2 H+ + 8-O-methylnectriafurone
  unnamed reaction, rxn45794; MetaCyc RXN-16863; not balanced as written (CI:2)
9 NADPH + 3 S-Adenosyl-L-methionine + Acetyl-CoA + 13 H+ + 8 Malonyl-CoA + ACP <=> 7 H2O + 9 NADP + 9 CoA + 8 CO2 + 3 S-Adenosyl-homocysteine + CPD-17434
  unnamed reaction, rxn45795; MetaCyc RXN-16180; not balanced as written (CI:1)
H2O + NADP + Formylphosphonate <=> NADPH + 2 H+ + Foscarnet
  unnamed reaction, rxn45796; MetaCyc RXN-10835
H2O + 4-nitrophenyl-beta-D-galactofuranoside <=> PNP + D-galactofuransoe
  unnamed reaction, rxn45797; MetaCyc RXN-18818
NADP + (2R,3S)-2-dodecyl-3-hydroxyhexadecanoate <=> NADPH + H+ + (2R)-2-dodecyl-3-oxohexadecanoate
  unnamed reaction, rxn45798; dG'0 6.4 +/- 0.3 kcal/mol (eQuilibrator); MetaCyc RXN-18552
L-valyl-L-arginyl-4-hydroxy-5-phosphonopentanoate <=> H2O + L-Val-L-Arg-APPA
  L-valy-L-arginyl-4-hydroxy-5-phosphonopentanoate dehydratase, rxn45799; dG'0 0.6 +/- 0.4 kcal/mol (eQuilibrator); MetaCyc RXN-15554
(31R)-8-ethyl-71,71-dihydroxy-12-methylbacteriochlorophyllide c <=> H2O + (31R)-8-ethyl-12-methylbacteriochlorophyllide e
  unnamed reaction, rxn45800; MetaCyc RXN-17460
H2O + Butachlor <=> n-Butanol + 2-chloro-N-(2,6-diethylphenyl)-N-hydroxymethylacetamide
  unnamed reaction, rxn45801; MetaCyc RXN-17538
UDP-glucose + Ceramides <=> UDP + H+ + Glucosyl-ceramides
  unnamed reaction, rxn45802; MetaCyc RXN-18272
2-hydroxynaringenin <=> dibenzoylmethane
  unnamed reaction, rxn45803; MetaCyc RXN-11684
3,4,4-trihydroxy-2-pentanone-5-phosphate => H2O + 3-hydroxy-2,4-pentadione-5-phosphate
  unnamed reaction, rxn45804; MetaCyc RXN0-6720
O2 + 2 H+ + 5-O-beta-D-Mycaminosyltylactone + 2 Reduced-ferredoxins <=> H2O + 2 Oxidized-ferredoxins + 20-dehydro,23-deoxy-O-mycaminosyltylonolide
  unnamed reaction, rxn45805; MetaCyc RXN-15062
NADP + 1-Acyl-sn-glycerol 3-phosphate <=> NADPH + H+ + Oleoylglycerone phosphate
  unnamed reaction, rxn45807; dG'0 6.4 +/- 0.3 kcal/mol (eQuilibrator); MetaCyc RXN-15046; Rhea 66452, 66453, 66454, 66455
O2 + Caffeine + Reduced flavin <=> H2O + Formaldehyde + H+ + Paraxanthine + Flavin
  unnamed reaction, rxn45808; MetaCyc RXN66-598
H2O + LMPR04000012 <=> Adenine + (5-D-ribonyl)hopane
  unnamed reaction, rxn45809; MetaCyc RXN-13529
D-arabinofuranose <=> D-Arabinose
  unnamed reaction, rxn45810; dG'0 -0.7 +/- 0.1 kcal/mol (openTECR); MetaCyc RXN-14807
Citronellyl-CoA + ETF-Oxidized <=> trans-Geranyl-CoA + ETF-Reduced
  unnamed reaction, rxn45811; MetaCyc RXN-11915
H2O + ginsenoside R1 <=> Xylose + Sanchinoside C1
  unnamed reaction, rxn45812; MetaCyc RXN-14581
H2O + Complement-C5-precursor <=> Complement-5-alpha + Peptides-holder
  unnamed reaction, rxn45813; MetaCyc RXN-14998; not balanced as written (CPDFORMERROR)
beta-D-mannosyl-(C55 omega-saturated dolichyl phosphate) + N-tetrasaccharide-protein-H-volcanii <=> H+ + omega-saturated C55 dolichol phosphate + N-pentasaccharide-protein-H-volcanii
  unnamed reaction, rxn45814; MetaCyc RXN-16601
UDP-xylose + Pelargonidin 3-glucoside <=> UDP + H+ + pelargonidin 3-O-[2"-O-(xylosyl)] glucoside
  pelargonidin 3-O-glucoside 2''-Oxylosylltransferase, rxn45815; dG'0 -2.3 +/- 0.5 kcal/mol (eQuilibrator); MetaCyc RXN-16777
CPD-20517 <=> 2 H+ + Thyroglobulin-aminoacrylates + P2TMN
  unnamed reaction, rxn45816; MetaCyc RXN-19049
H2O + 8-Hydroxyquinoline + Acceptor <=> Quinolin-2,8-diol + Donor-H2
  unnamed reaction, rxn45818; MetaCyc RXN-14154; not balanced as written (CPDFORMERROR)
S-Adenosyl-L-methionine + 3,3',4',5,7-Pentahydroxy-8-methoxyflavone <=> S-Adenosyl-homocysteine + H+ + 4',5,7-trihydroxy-3',8-dimethoxyflavonol
  unnamed reaction, rxn45819; MetaCyc RXN-15536
H2O + Alpha-hydroxyphytoceramides <=> Phytosphingosine + 2-Hydroxy carboxylate
  unnamed reaction, rxn45820; MetaCyc CERAMIDASE-YEAST-RXN; not balanced as written (MI:H:2/R:-1|CI:1)
Acetyl-CoA + Optal <=> CoA + propyl acetate
  unnamed reaction, rxn45821; MetaCyc RXN-18669; Rhea 65468, 65469, 65470, 65471
O2 + H+ + Reduced flavin + Isoflavones <=> H2O + Flavin + 2-Hydroxyisoflavones
  unnamed reaction, rxn45822; MetaCyc RXN-11846; not balanced as written (MI:H:-1/R:-1|CI:-2)
8 NADPH + O2 + L-Alanine + L-Serine + 12 H+ + Malonyl-CoA + L-Asparagine + Albizziin + Fatty-Acids + Polyketide-ACP-Proteins + Hydroxymalonyl-ACP + Aminomalonyl-PCP <=> 9 H2O + 8 NADP + CoA + 2 CO2 + 2 ACP + proto-zwittermicin A-L-alaninyl-[PKS]
  unnamed reaction, rxn45823; MetaCyc RXN-16919; not balanced as written (MI:C:-6/H:-9/N:-1/O:-2/R:-2|CI:-5)
2 NADPH + O2 + 2 H+ + 7,2'-dihydroxy-4',5'-methylenedioxyisoflavan => H2O + 2 NADP + 10,2'-dihydroxy-4',5'-methylenedioxy-isoflav-8-ene-7-one
  unnamed reaction, rxn45824; MetaCyc RXN-16258
H2O + archaetidylglycerol phosphate => Phosphate + archaetidylglycerol
  unnamed reaction, rxn45825; dG'0 -3.5 +/- 1.5 kcal/mol (dGPredictor); MetaCyc RXN-16517
H2O + O-glucosyl-ergosterol => D-Glucose + Ergosterol
  unnamed reaction, rxn45826; dG'0 -3.2 +/- 0.4 kcal/mol (eQuilibrator); MetaCyc RXN3O-9782; Rhea 24640, 24641, 24642, 24643
D-Glucose + Esculetin => H2O + Cichoriin
  cichoriin transglucosylase (beta-glucosidase activity), rxn45827; dG'0 -13.7 +/- 0.4 kcal/mol (eQuilibrator); MetaCyc RXN-13464
Malonyl-acyl-carrierprotein- + a cis,cis-delta7,25-C44:2-[acp] <=> CO2 + ACP + a cis,cis-delta9,27-3-oxo-C46:2-[acp]
  cis,cis-delta9,27-3-oxo-C46:2-[acyl-carrier protein] synthase, rxn45828; MetaCyc RXN1G-557
H2O + 3Glc-Protopanaxadiol-ginsenosides <=> D-Glucose + Protopanaxadiol-type-3OH-ginsenosides
  unnamed reaction, rxn45830; MetaCyc RXN-14619
H2O + indol-3-ylmethylisothiocyanate-glutathione <=> L-Glutamate + S-(indol-3-ylmethylisothiocyanyl)-L-cysteinylglycine
  unnamed reaction, rxn45831; MetaCyc RXN-19578
H2O + Phosphoenolpyruvate + 2,4-diacetamido-2,4,6-trideoxy-beta-L-gulopyranose => Phosphate + 5,7-diacetamido-3,5,7,9-tetradeoxy-L-glycero-D-galacto-non-2-ulosonate
  unnamed reaction, rxn45833; dG'0 -13.8 +/- 0.4 kcal/mol (eQuilibrator); MetaCyc RXN-17078
Quinate + NAD-P-OR-NOP <=> H+ + NADH-P-OR-NOP
  unnamed reaction, rxn45834; MetaCyc QUINATE-5-DEHYDROGENASE-RXN, RXN-7967; not balanced as written (MI:C:-7/H:-9/O:-6|CI:1)
O2 + Glyceocarpin + Reduced flavin <=> 2 H2O + H+ + (-)-Glyceollin II + Flavin
  unnamed reaction, rxn45835; MetaCyc RXN-4512
GSH + Fenclorim <=> H+ + Cl- + 4-(glutathion-S-yl)-fenclorim
  unnamed reaction, rxn45836; MetaCyc RXN-19600
Vitexin + UDP-L-rhamnose <=> UDP + H+ + Vitexin 2''-rhamnoside
  unnamed reaction, rxn45837; dG'0 -2.3 +/- 0.5 kcal/mol (eQuilibrator); MetaCyc RXN-9705
ATP + (2R,3S)-2-decyl-3-hydroxytetradecanoate <=> PPi + AMP + 3-decyl-4-undecyloxetan-2-one
  unnamed reaction, rxn45840; MetaCyc RXN-18572
H+ + Farnesyldiphosphate + 12-ethyl-8-isobutylbacteriochlorophyllide d <=> PPi + 12-ethyl-8-isobutylbacteriochlorophyll d
  unnamed reaction, rxn45841; MetaCyc RXN-17440
O2 + ent-kauran-17-oate => H2O + ent-kaur-19-al-17-oate
  unnamed reaction, rxn45842; MetaCyc RXN-12597
O2 + 2-Oxoglutarate + Apiforol => 2 H2O + CO2 + Succinate + Apigeninidin
  apiforol oxygenase, rxn45843; MetaCyc RXN-14426
5-(dihydroxymethyl)furan-2-carbaldehyde => H2O + 2,5-diformylfuran
  unnamed reaction, rxn45844; MetaCyc RXN-15852; Rhea 43508, 43509, 43510, 43511
H+ + 3,4,8,9,10-pentahydroxy-6-oxobenzo[c]chromene-1-carboxylate <=> CO2 + urolithin M5
  unnamed reaction, rxn45846; MetaCyc RXN-19213
O2 + H+ + HBr + FADH2 + Bmp1-pyrrole-2-carboxylate <=> 2 H2O + FAD + Bmp1-monobromopyrrole-2-carboxylate
  unnamed reaction, rxn45851; MetaCyc RXN-19094
NADPH + O2 + H+ + Ethionamide => H2O + NADP + 1-(2-ethylpyridin-4-yl)-1-(oxo-?4-sulfanylidene)methanamine
  unnamed reaction, rxn45853; MetaCyc RXN-18711; Rhea 47616, 47617, 47618, 47619
O2 + FMNH2 + MOPS => H2O + FMN + Sulfite + 3-(N-morpholino)propanal
  unnamed reaction, rxn45854; MetaCyc RXN-15341
Apo-FeFe-hydrogenase-Subunits <=> Active-FeFe-hydrogenase-Subunits
  unnamed reaction, rxn45855; MetaCyc RXN-13833; not balanced as written (CPDFORMERROR)
H2O + p-Cresol + 2 Oxidized-Azurins <=> 2 H+ + 4-Hydroxy-benzylalcohol + 2 Reduced-Azurins
  unnamed reaction, rxn45856; MetaCyc RXN-16204; not balanced as written (CI:2)
S-Adenosyl-L-methionine + Tetracenomycin D3 <=> S-Adenosyl-homocysteine + H+ + Tetracenomycin B3
  unnamed reaction, rxn45857; MetaCyc RXN-15409
NADPH + 2 H+ + delta1-Piperideine-6-L-carboxylate => NADP + L-Pipecolate
  unnamed reaction, rxn45861; MetaCyc RXN-16267
NADPH + O2 + Elymoclavine => 2 H2O + NADP + elymoclavine aldehyde
  unnamed reaction, rxn45863; MetaCyc RXN-13483